beta-Naphthoflavone
Pelophylax lessonae, Comparative Toxicogenomics Database, MeSH D019324

Interactions in context:
- beta-Naphthoflavone results in increased expression of and results in increased activity of CYP1A protein (PMID 15276331)
